Organism: Borrelia turicatae (strain 91E135)

Sub-pathway: carbamoyl phosphate from L-arginine
Step 1 of 2: Arginine deiminase, gene arcA (BT0841), UniProt A1R0R8, EC 3.5.3.6
  L-arginine + H2O = L-citrulline + NH4(+) [RHEA:19597]
  Location: Cytoplasm
  Evidence for the pathway: by sequence model

Pathway: L-arginine degradation via ADI pathway (amino-acid degradation) in Borrelia turicatae (strain 91E135).
